# HTRA1
Organism: Homo sapiens
Identifier: Q92743
Protein name: Serine protease HTRA1

Regulation collected from pathway and interaction resources:
AR (Androgen receptor) regulates transcription of HTRA1 [HTRIdb; PMID 20610535]
CTNNB1 (Catenin beta-1) induces transcription of HTRA1 [TFactS; PMID 12782598]
STAT1 (Signal transducer and activator of transcription 1-alpha/beta) induces transcription of HTRA1 [ExTRI, NTNU.Curated, PAZAR, DoRothEA confidence D; PMID 24907345]
Binding partners, no direction known: COL1A1 [HINT, HPRD; PMID 15101818, 21622153]; HTRA1 [DIP, HINT, IntAct; PMID 21297635, 22578544, 28642151, 36064790]; MAPT [DIP, HINT, IntAct; PMID 26436840, 22535953]; TENT5A [HPRD, SPIKE; PMID 15231748, 16713569]

Intercellular roles and location: cell surface enzyme, cell surface peptidase, ecm regulator, extracellular, intracellular, ligand regulator, plasma membrane, secreted, secreted enzyme, secreted peptidase